Obese and diabetic conditions disinhibit the hippocampal inhibitory control over the HPA axis
From Obesity to Hippocampal Neurodegeneration: Pathogenesis and Non-Pharmacological Interventions. Thomas Ho-yin Lee, et al. Int J Mol Sci. 2021 Jan;22(1):201. PMC7796248, F3

Obese and diabetic conditions disinhibit the hippocampal inhibitory control over the HPA axis. ① HPA axis hyperactivation is reported in diet-induced obese and diabetic conditions, resulting in ② increased corticosterone synthesis and secretion. Corticosterone can cross the blood-brain barrier and activates the glucocorticoid receptors in the hippocampus. The activation of the glucocorticoid receptor ③ impairs neuroplasticity and ④ promotes neuroinflammatory response. ⑤ The hippocampus is shown to inhibit the HPA activity through the vHipp/BNST/PVN neural circuit pathway, whereas dysregulated hippocampal plasticity may disinhibit the HPA axis and aggravates the diet-induced hyperactivation of the HPA axis. Created with BioRender.com.

Text mining of the figure suggests these Homo sapiens genes: NGFR, NTRK2, BDNF, BDNF-AS, NLRP3
